LOXL3 (lysyl oxidase-like 3)
Signalling relations curated in SPIKE. Organism: Homo sapiens.

Interacts with: APMAP (IP) [PMID 16169070]